Organism: Leptospira borgpetersenii serovar Hardjo-bovis (strain JB197)

Sub-pathway: L-isoleucine from 2-oxobutanoate
Step 2 of 4: Ketol-acid reductoisomerase (NADP(+)), gene ilvC (LBJ_2914), UniProt Q04P56, EC 1.1.1.86
  (2R)-2,3-dihydroxy-3-methylbutanoate + NADP(+) = (2S)-2-acetolactate + NADPH + H(+) [RHEA:22068]
  (2R,3R)-2,3-dihydroxy-3-methylpentanoate + NADP(+) = (S)-2-ethyl-2-hydroxy-3-oxobutanoate + NADPH + H(+) [RHEA:13493]
  Cofactors: Mg(2+)
  Function: Involved in the biosynthesis of branched-chain amino acids (BCAA). Catalyzes an alkyl-migration followed by a ketol-acid reduction of (S)-2-acetolactate (S2AL) to yield (R)-2,3-dihydroxy-isovalerate. In the isomerase reaction, S2AL is rearranged via a Mg-dependent methyl migration to produce 3-hydroxy-3-methyl-2-ketobutyrate (HMKB). In the reductase reaction, this 2-ketoacid undergoes a metal-dependent reduction by NADPH to yield (R)-2,3-dihydroxy-isovalerate.
  Evidence for the pathway: by sequence model
Step 3 of 4: Dihydroxy-acid dehydratase, gene ilvD (LBJ_2063), UniProt Q04RA5, EC 4.2.1.9
  (2R)-2,3-dihydroxy-3-methylbutanoate => 3-methyl-2-oxobutanoate + H2O [RHEA:24809]
  (2R,3R)-2,3-dihydroxy-3-methylpentanoate => (S)-3-methyl-2-oxopentanoate + H2O [RHEA:27694]
  Cofactors: [2Fe-2S] cluster, Mg(2+)
  Function: Functions in the biosynthesis of branched-chain amino acids. Catalyzes the dehydration of (2R,3R)-2,3-dihydroxy-3-methylpentanoate (2,3-dihydroxy-3-methylvalerate) into 2-oxo-3-methylpentanoate (2-oxo-3-methylvalerate) and of (2R)-2,3-dihydroxy-3-methylbutanoate (2,3-dihydroxyisovalerate) into 2-oxo-3-methylbutanoate (2-oxoisovalerate), the penultimate precursor to L-isoleucine and L-valine, respectively.
  Evidence for the pathway: by sequence model

Pathway: L-isoleucine biosynthesis (amino-acid biosynthesis) in Leptospira borgpetersenii serovar Hardjo-bovis (strain JB197).
